V 10367
Mus musculus, Comparative Toxicogenomics Database, MeSH C108850

Effects on cell and tissue processes:
- V 10367 inhibits the reaction [Hydrogen Peroxide results in increased apoptotic process], in Neurons, Cell Line, Tumor (PMID 12642403)
